MNXR146906: Acyl-CoA hydrolase

Reaction: CoA + Carboxylic acid = Acyl-CoA + H2O
Not balanced or not checked.
Compounds:
- CoA (MNXM727276; chebi:57287), C21H32N7O16P3S, charge -4, SMILES CC(C)(COP(=O)([O-])OP(=O)([O-])OC[C@H]1O[C@@H](N2C=NC3=C2N=CN=C3N)[C@H](O)[C@@H]1OP(=O)([O-])[O-])[C@@H](O)C(=O)NCCC(=O)NCCS
- Carboxylic acid (MNXM739620; seedM:cpd00049), CHO2*, charge 0, SMILES [*]C(=O)O[H]
- Acyl-CoA (MNXM729261; seedM:cpd11611), C22H31N7O17P3S*, charge -4, SMILES [*]C(=O)SCCNC(=O)CCNC(=O)[C@H](O)C(C)(C)COP(=O)([O-])OP(=O)([O-])OC[C@H]1O[C@@H](N2C=NC3=C(N)N=CN=C32)[C@H](O)[C@@H]1OP(=O)([O-])[O-]
- H2O (WATER; mnx:WATER), H2O, charge 0, SMILES [H]O[H]
EC numbers: 3.1.2.18 (ADP-dependent short-chain-acyl-CoA hydrolase); 3.1.2.19 (ADP-dependent medium-chain-acyl-CoA hydrolase); 3.1.2.20 (acyl-CoA hydrolase)

The same reaction in each source database:
- ModelSEED rxn05824 (Acyl-CoA hydrolase; R00383): H2O + Acyl-CoA = CoA + Carboxylic acid + H+
